Left side:
- holo-[ACP]: GENERIC:9685; reactive part O-(pantetheine-4'-phosphoryl)-L-serine residue (CHEBI:64479)
- acetyl-CoA [acetyl-CoA(4−)]: CHEBI:57288; formula C23H34N7O17P3S, charge -4; SMILES CC(=O)SCCNC(=O)CCNC(=O)[C@H](O)C(C)(C)COP(=O)([O-])OP(=O)([O-])OC[C@H]1O[C@@H](n2cnc3c(N)ncnc32)[C@H](O)[C@@H]1OP(=O)([O-])[O-]
- 8 x malonyl-CoA [malonyl-CoA(5−)]: CHEBI:57384; formula C24H33N7O19P3S, charge -5; SMILES CC(C)(COP(=O)([O-])OP(=O)([O-])OC[C@H]1O[C@@H](n2cnc3c(N)ncnc32)[C@H](O)[C@@H]1OP(=O)([O-])[O-])[C@@H](O)C(=O)NCCC(=O)NCCSC(=O)CC(=O)[O-]
- 8 x NADPH [NADPH(4−)]: CHEBI:57783; formula C21H26N7O17P3, charge -4; SMILES NC(=O)C1=CN([C@@H]2O[C@H](COP(=O)([O-])OP(=O)([O-])OC[C@H]3O[C@@H](n4cnc5c(N)ncnc54)[C@H](OP(=O)([O-])[O-])[C@@H]3O)[C@@H](O)[C@H]2O)C=CC1
- 5 x AH2 [hydrogen donor]: CHEBI:17499; formula H2R, charge 0; SMILES [H]*[H]
- 16 x H(+) [hydron]: CHEBI:15378; formula H, charge 1; SMILES [H+]
Right side:
- (3R)-hydroxyoctadeca-4,10-dienoyl-[ACP]: GENERIC:19635; reactive part O-[S-(3R)-hydroxyoctadeca-4,10-dienoylpantetheine-4'-phosphoryl]serine residue (CHEBI:231803)
- 5 x A [hydrogen acceptor]: CHEBI:13193; formula R, charge 0; SMILES *
- 8 x CO2 [carbon dioxide]: CHEBI:16526; formula CO2, charge 0; SMILES O=C=O
- 8 x NADP(+) [NADP(3−)]: CHEBI:58349; formula C21H25N7O17P3, charge -3; SMILES NC(=O)c1ccc[n+]([C@@H]2O[C@H](COP(=O)([O-])OP(=O)([O-])OC[C@H]3O[C@@H](n4cnc5c(N)ncnc54)[C@H](OP(=O)([O-])[O-])[C@@H]3O)[C@@H](O)[C@H]2O)c1
- 9 x CoA [coenzyme A(4−)]: CHEBI:57287; formula C21H32N7O16P3S, charge -4; SMILES CC(C)(COP(=O)([O-])OP(=O)([O-])OC[C@H]1O[C@@H](n2cnc3c(N)ncnc32)[C@H](O)[C@@H]1OP(=O)([O-])[O-])[C@@H](O)C(=O)NCCC(=O)NCCS
- 7 x H2O [water]: CHEBI:15377; formula H2O, charge 0; SMILES O
Reaction SMILES (left to right): *N[C@@H](COP(=O)([O-])OCC(C)(C)[C@@H](O)C(=O)NCCC(=O)NCCS)C(*)=O.CC(C)(COP(=O)([O-])OP(=O)([O-])OC[C@H]1O[C@@H](N2C=NC3=C2N=CN=C3N)[C@H](O)[C@@H]1OP(=O)([O-])[O-])[C@@H](O)C(=O)NCCC(=O)NCCSC(=O)CC(=O)[O-].CC(C)(COP(=O)([O-])OP(=O)([O-])OC[C@H]1O[C@@H](N2C=NC3=C2N=CN=C3N)[C@H](O)[C@@H]1OP(=O)([O-])[O-])[C@@H](O)C(=O)NCCC(=O)NCCSC(=O)CC(=O)[O-].CC(C)(COP(=O)([O-])OP(=O)([O-])OC[C@H]1O[C@@H](N2C=NC3=C2N=CN=C3N)[C@H](O)[C@@H]1OP(=O)([O-])[O-])[C@@H](O)C(=O)NCCC(=O)NCCSC(=O)CC(=O)[O-].CC(C)(COP(=O)([O-])OP(=O)([O-])OC[C@H]1O[C@@H](N2C=NC3=C2N=CN=C3N)[C@H](O)[C@@H]1OP(=O)([O-])[O-])[C@@H](O)C(=O)NCCC(=O)NCCSC(=O)CC(=O)[O-].CC(C)(COP(=O)([O-])OP(=O)([O-])OC[C@H]1O[C@@H](N2C=NC3=C2N=CN=C3N)[C@H](O)[C@@H]1OP(=O)([O-])[O-])[C@@H](O)C(=O)NCCC(=O)NCCSC(=O)CC(=O)[O-].CC(C)(COP(=O)([O-])OP(=O)([O-])OC[C@H]1O[C@@H](N2C=NC3=C2N=CN=C3N)[C@H](O)[C@@H]1OP(=O)([O-])[O-])[C@@H](O)C(=O)NCCC(=O)NCCSC(=O)CC(=O)[O-].CC(C)(COP(=O)([O-])OP(=O)([O-])OC[C@H]1O[C@@H](N2C=NC3=C2N=CN=C3N)[C@H](O)[C@@H]1OP(=O)([O-])[O-])[C@@H](O)C(=O)NCCC(=O)NCCSC(=O)CC(=O)[O-].CC(C)(COP(=O)([O-])OP(=O)([O-])OC[C@H]1O[C@@H](N2C=NC3=C2N=CN=C3N)[C@H](O)[C@@H]1OP(=O)([O-])[O-])[C@@H](O)C(=O)NCCC(=O)NCCSC(=O)CC(=O)[O-].CC(=O)SCCNC(=O)CCNC(=O)[C@H](O)C(C)(C)COP(=O)([O-])OP(=O)([O-])OC[C@H]1O[C@@H](N2C=NC3=C2N=CN=C3N)[C@H](O)[C@@H]1OP(=O)([O-])[O-].[H]*[H].[H]*[H].[H]*[H].[H]*[H].[H]*[H].NC(=O)C1=CN([C@@H]2O[C@H](COP(=O)([O-])OP(=O)([O-])OC[C@H]3O[C@@H](N4C=NC5=C4N=CN=C5N)[C@H](OP(=O)([O-])[O-])[C@@H]3O)[C@@H](O)[C@H]2O)C=CC1.NC(=O)C1=CN([C@@H]2O[C@H](COP(=O)([O-])OP(=O)([O-])OC[C@H]3O[C@@H](N4C=NC5=C4N=CN=C5N)[C@H](OP(=O)([O-])[O-])[C@@H]3O)[C@@H](O)[C@H]2O)C=CC1.NC(=O)C1=CN([C@@H]2O[C@H](COP(=O)([O-])OP(=O)([O-])OC[C@H]3O[C@@H](N4C=NC5=C4N=CN=C5N)[C@H](OP(=O)([O-])[O-])[C@@H]3O)[C@@H](O)[C@H]2O)C=CC1.NC(=O)C1=CN([C@@H]2O[C@H](COP(=O)([O-])OP(=O)([O-])OC[C@H]3O[C@@H](N4C=NC5=C4N=CN=C5N)[C@H](OP(=O)([O-])[O-])[C@@H]3O)[C@@H](O)[C@H]2O)C=CC1.NC(=O)C1=CN([C@@H]2O[C@H](COP(=O)([O-])OP(=O)([O-])OC[C@H]3O[C@@H](N4C=NC5=C4N=CN=C5N)[C@H](OP(=O)([O-])[O-])[C@@H]3O)[C@@H](O)[C@H]2O)C=CC1.NC(=O)C1=CN([C@@H]2O[C@H](COP(=O)([O-])OP(=O)([O-])OC[C@H]3O[C@@H](N4C=NC5=C4N=CN=C5N)[C@H](OP(=O)([O-])[O-])[C@@H]3O)[C@@H](O)[C@H]2O)C=CC1.NC(=O)C1=CN([C@@H]2O[C@H](COP(=O)([O-])OP(=O)([O-])OC[C@H]3O[C@@H](N4C=NC5=C4N=CN=C5N)[C@H](OP(=O)([O-])[O-])[C@@H]3O)[C@@H](O)[C@H]2O)C=CC1.NC(=O)C1=CN([C@@H]2O[C@H](COP(=O)([O-])OP(=O)([O-])OC[C@H]3O[C@@H](N4C=NC5=C4N=CN=C5N)[C@H](OP(=O)([O-])[O-])[C@@H]3O)[C@@H](O)[C@H]2O)C=CC1.[H+].[H+].[H+].[H+].[H+].[H+].[H+].[H+].[H+].[H+].[H+].[H+].[H+].[H+].[H+].[H+]>>*N[C@@H](COP(=O)([O-])OCC(C)(C)[C@@H](O)C(=O)NCCC(=O)NCCSC(=O)C[C@@H](O)/C=C/CCCC/C=C/CCCCCCC)C(*)=O.*.*.*.*.*.O=C=O.O=C=O.O=C=O.O=C=O.O=C=O.O=C=O.O=C=O.O=C=O.NC(=O)C1=CC=C[N+]([C@@H]2O[C@H](COP(=O)([O-])OP(=O)([O-])OC[C@H]3O[C@@H](N4C=NC5=C4N=CN=C5N)[C@H](OP(=O)([O-])[O-])[C@@H]3O)[C@@H](O)[C@H]2O)=C1.NC(=O)C1=CC=C[N+]([C@@H]2O[C@H](COP(=O)([O-])OP(=O)([O-])OC[C@H]3O[C@@H](N4C=NC5=C4N=CN=C5N)[C@H](OP(=O)([O-])[O-])[C@@H]3O)[C@@H](O)[C@H]2O)=C1.NC(=O)C1=CC=C[N+]([C@@H]2O[C@H](COP(=O)([O-])OP(=O)([O-])OC[C@H]3O[C@@H](N4C=NC5=C4N=CN=C5N)[C@H](OP(=O)([O-])[O-])[C@@H]3O)[C@@H](O)[C@H]2O)=C1.NC(=O)C1=CC=C[N+]([C@@H]2O[C@H](COP(=O)([O-])OP(=O)([O-])OC[C@H]3O[C@@H](N4C=NC5=C4N=CN=C5N)[C@H](OP(=O)([O-])[O-])[C@@H]3O)[C@@H](O)[C@H]2O)=C1.NC(=O)C1=CC=C[N+]([C@@H]2O[C@H](COP(=O)([O-])OP(=O)([O-])OC[C@H]3O[C@@H](N4C=NC5=C4N=CN=C5N)[C@H](OP(=O)([O-])[O-])[C@@H]3O)[C@@H](O)[C@H]2O)=C1.NC(=O)C1=CC=C[N+]([C@@H]2O[C@H](COP(=O)([O-])OP(=O)([O-])OC[C@H]3O[C@@H](N4C=NC5=C4N=CN=C5N)[C@H](OP(=O)([O-])[O-])[C@@H]3O)[C@@H](O)[C@H]2O)=C1.NC(=O)C1=CC=C[N+]([C@@H]2O[C@H](COP(=O)([O-])OP(=O)([O-])OC[C@H]3O[C@@H](N4C=NC5=C4N=CN=C5N)[C@H](OP(=O)([O-])[O-])[C@@H]3O)[C@@H](O)[C@H]2O)=C1.NC(=O)C1=CC=C[N+]([C@@H]2O[C@H](COP(=O)([O-])OP(=O)([O-])OC[C@H]3O[C@@H](N4C=NC5=C4N=CN=C5N)[C@H](OP(=O)([O-])[O-])[C@@H]3O)[C@@H](O)[C@H]2O)=C1.CC(C)(COP(=O)([O-])OP(=O)([O-])OC[C@H]1O[C@@H](N2C=NC3=C2N=CN=C3N)[C@H](O)[C@@H]1OP(=O)([O-])[O-])[C@@H](O)C(=O)NCCC(=O)NCCS.CC(C)(COP(=O)([O-])OP(=O)([O-])OC[C@H]1O[C@@H](N2C=NC3=C2N=CN=C3N)[C@H](O)[C@@H]1OP(=O)([O-])[O-])[C@@H](O)C(=O)NCCC(=O)NCCS.CC(C)(COP(=O)([O-])OP(=O)([O-])OC[C@H]1O[C@@H](N2C=NC3=C2N=CN=C3N)[C@H](O)[C@@H]1OP(=O)([O-])[O-])[C@@H](O)C(=O)NCCC(=O)NCCS.CC(C)(COP(=O)([O-])OP(=O)([O-])OC[C@H]1O[C@@H](N2C=NC3=C2N=CN=C3N)[C@H](O)[C@@H]1OP(=O)([O-])[O-])[C@@H](O)C(=O)NCCC(=O)NCCS.CC(C)(COP(=O)([O-])OP(=O)([O-])OC[C@H]1O[C@@H](N2C=NC3=C2N=CN=C3N)[C@H](O)[C@@H]1OP(=O)([O-])[O-])[C@@H](O)C(=O)NCCC(=O)NCCS.CC(C)(COP(=O)([O-])OP(=O)([O-])OC[C@H]1O[C@@H](N2C=NC3=C2N=CN=C3N)[C@H](O)[C@@H]1OP(=O)([O-])[O-])[C@@H](O)C(=O)NCCC(=O)NCCS.CC(C)(COP(=O)([O-])OP(=O)([O-])OC[C@H]1O[C@@H](N2C=NC3=C2N=CN=C3N)[C@H](O)[C@@H]1OP(=O)([O-])[O-])[C@@H](O)C(=O)NCCC(=O)NCCS.CC(C)(COP(=O)([O-])OP(=O)([O-])OC[C@H]1O[C@@H](N2C=NC3=C2N=CN=C3N)[C@H](O)[C@@H]1OP(=O)([O-])[O-])[C@@H](O)C(=O)NCCC(=O)NCCS.CC(C)(COP(=O)([O-])OP(=O)([O-])OC[C@H]1O[C@@H](N2C=NC3=C2N=CN=C3N)[C@H](O)[C@@H]1OP(=O)([O-])[O-])[C@@H](O)C(=O)NCCC(=O)NCCS.[H]O[H].[H]O[H].[H]O[H].[H]O[H].[H]O[H].[H]O[H].[H]O[H]
Status: approved, chemically balanced.

Enzymes curated in Swiss-Prot (1 proteins, 1 organisms):
- Aspergillus fumigatus (strain CBS 144.89 / FGSC A1163 / CEA10) (Neosartorya fumigata): sphB, Highly reducing polyketide synthase sphB (B0XZV6; physiological direction left-to-right; experimental; PMID:35023724)

Literature: PMID:35023724

These participants make up RHEA:81147: holo-[ACP] + 8 malonyl-CoA + acetyl-CoA + 5 AH2 + 8 NADPH + 16 H(+) = (3R)-hydroxyoctadeca-4,10-dienoyl-[ACP] + 5 A + 8 CO2 + 8 NADP(+) + 9 CoA + 7 H2O
Cross-references: MetaCyc RXN-24027
